Equation: coenzyme B + coenzyme M + 2 reduced [2Fe-2S]-[ferredoxin] + 2 H(+) = coenzyme M-coenzyme B heterodisulfide + 2 H2 + 2 oxidized [2Fe-2S]-[ferredoxin]
Participants:
- coenzyme B [coenzyme B(3−)]: CHEBI:58596; formula C11H19NO7PS, charge -3; SMILES C[C@@H](OP(=O)([O-])[O-])[C@H](NC(=O)CCCCCCS)C(=O)[O-]
- coenzyme M [coenzyme M(1−)]: CHEBI:58319; formula C2H5O3S2, charge -1; SMILES O=S(=O)([O-])CCS
- 2 x reduced [2Fe-2S]-[ferredoxin]: GENERIC:10001; reactive part [2Fe-2S](1+) (CHEBI:33738)
- 2 x H(+) [hydron]: CHEBI:15378; formula H, charge 1; SMILES [H+]
- coenzyme M-coenzyme B heterodisulfide [CoM-S-S-CoB(4−)]: CHEBI:58411; formula C13H22NO10PS3, charge -4; SMILES C[C@@H](OP(=O)([O-])[O-])[C@H](NC(=O)CCCCCCSSCCS(=O)(=O)[O-])C(=O)[O-]
- 2 x H2 [dihydrogen]: CHEBI:18276; formula H2, charge 0; SMILES [H][H]
- 2 x oxidized [2Fe-2S]-[ferredoxin]: GENERIC:10000; reactive part [2Fe-2S](2+) (CHEBI:33737)
Reaction SMILES (left to right): C[C@@H](OP(=O)([O-])[O-])[C@H](NC(=O)CCCCCCS)C(=O)[O-].O=S(=O)([O-])CCS.S1[Fe]S[Fe+]1.S1[Fe]S[Fe+]1.[H+].[H+]>>C[C@@H](OP(=O)([O-])[O-])[C@H](NC(=O)CCCCCCSSCCS(=O)(=O)[O-])C(=O)[O-].[H][H].[H][H].S1[Fe+]S[Fe+]1.S1[Fe+]S[Fe+]1
Status: approved, chemically balanced.

Enzymes curated in Swiss-Prot (11 proteins, 3 organisms):
- Methanococcus maripaludis (strain DSM 14266 / JCM 13030 / NBRC 101832 / S2 / LL): hdrA (Q6LWL2; experimental; PMID:24039260); hdrB1 (Q6LY38; experimental; PMID:24039260); hdrC1 (Q6LY39; experimental; PMID:24039260); hdrC2 (Q6LYD7; experimental; PMID:24039260); hdrB2 (Q6LYD8; experimental; PMID:24039260)
- Methanothermobacter marburgensis (strain ATCC BAA-927 / DSM 2133 / JCM 14651 / NBRC 100331 / OCM 82 / Marburg) (Methanobacterium thermoautotrophicum): hdrC (Q50754; experimental; PMID:21262829, PMID:8119281); hdrB (Q50755; experimental; PMID:21262829, PMID:8119281); hdrA (Q50756; experimental; PMID:21262829, PMID:8119281)
- Methanothermobacter thermautotrophicus (strain ATCC 29096 / DSM 1053 / JCM 10044 / NBRC 100330 / Delta H) (Methanobacterium thermoautotrophicum): hdrA (O27434; by similarity); hdrC (O27906; by similarity); hdrB (O27907; by similarity)

Literature: PMID:7925445, PMID:12856108, PMID:2654933, PMID:24039260, PMID:8119281, PMID:21262829

Enzyme classification: EC 1.8.98.5, H2:CoB-CoM heterodisulfide,ferredoxin reductase
Cross-references: MetaCyc RXN-18521; KEGG R11943
Rhea entry RHEA:55748.
